NAD(+) biosynthesis in Nitrobacter hamburgensis (strain DSM 10229 / NCIMB 13809 / X14)

Class: Cofactor biosynthesis

Sub-pathway: nicotinate D-ribonucleotide from nicotinate
Step 1 of 1: Nicotinate phosphoribosyltransferase, gene pncB (Nham_3403), UniProt Q1QI14, EC 6.3.4.21
  5-phospho-alpha-D-ribose 1-diphosphate + nicotinate + ATP + H2O = nicotinate beta-D-ribonucleotide + ADP + phosphate + diphosphate [RHEA:36163]
  Evidence for the pathway: by sequence model
